Possible Mus musculus genes, matched automatically to the figure's text: Cat, Msu, Nlrp3, Mol1

Caption: PEBR is fabricated using a facile one-step ultrasonic method, generating stable squalene-in-water emulsion droplets. It enables efficient clearance of MSU crystals, significantly attenuates oxidative stress, and inhibits the NF-κB/NLRP3 signaling pathway. Consequently, PEBR promotes a shift toward the reparative M2 macrophage phenotype and remodels the inflammatory microenvironment in gouty arthritis, providing a potent and integrated therapeutic strategy
Paper: Enzymes assembled pickering emulsion as self-cascade bioreactor to reprogram inflammatory microenvironment for gouty arthritis therapy. Yuanru Liu, et al. J Nanobiotechnology. 2026;24(NA). PMC12822013, F0
Pathway figure: PEBR is fabricated using a facile one-step ultrasonic method, generating stable squalene-in-water emulsion droplets
